7-cyano-7-deazaguanine biosynthesis in Geobacillus sp. (strain WCH70)

Class: Purine metabolism

Member: 7-cyano-7-deazaguanine synthase, gene queC (GWCH70_0894), UniProt C5D7Y2, EC 6.3.4.20
  7-carboxy-7-carbaguanine + NH4(+) + 2 ATP => 7-cyano-7-carbaguanine + 2 AMP + 2 diphosphate + 2 H(+) [RHEA:27982]
  7-carboxy-7-carbaguanine + ATP + H(+) => 7-carboxyadenylyl-7-carbaguanine + diphosphate [RHEA:85175]
  7-carboxyadenylyl-7-carbaguanine + NH4(+) => 7-amido-7-carbaguanine + AMP + 2 H(+) [RHEA:85179]
  7-amido-7-carbaguanine + ATP => 7-iminomethyladenylyl-7-carbaguanine + diphosphate [RHEA:85183]
  7-iminomethyladenylyl-7-carbaguanine => 7-cyano-7-carbaguanine + AMP + H(+) [RHEA:85187]
  Cofactors: Zn(2+)
  Evidence for the pathway: by sequence model
